Amy1 (MGI:MGI:88019)
GO-CAM causal activity model. Organism: Mus musculus.

Annotated activities:
- Amy1 has amylase activity [direct assay: PMID 6163812]
- Amy1 acts causally upstream of or within response to bacterium [expression pattern: PMID 23012479]
Other statements:
- Amy1 (located in extracellular region) [direct assay: PMID 6163812]